Curated chemical-gene interactions, Comparative Toxicogenomics Database
Organism: Poeciliopsis lucida

The compound affects the activity of protein:
- CYP1A (PMID 38122908)

The compound results in decreased activity of protein:
- CYP1A (PMID 23064032)

The compound results in increased activity of protein:
- CYP1A (PMID 23064032)

The compound results in increased expression of mRNA:
- CYP1A (PMID 23064032)

Interactions in context:
- Benzo(a)pyrene promotes the reaction [the compound affects the activity of CYP1A protein] (PMID 38122908)
- [Benzo(a)pyrene co-treated with the compound] results in increased expression of CYP3A mRNA (PMID 38122908)

Compound: Clotrimazole (MeSH D003022)
